Enzyme: HIF1AN
Organism: Homo sapiens
Modification: hydroxylation
Protein name: Hypoxia-inducible factor 1-alpha inhibitor

Substrates and sites (the sources may list a subunit or partner of the modifying enzyme):
NOTCH1: Asn1955 [SIGNOR; PMID 18299578]; Asn2022 [SIGNOR; PMID 18299578]